Reactions and enzymes of one metabolic pathway
- anthocyanidin 3-O-glucosyltransferase (EC 2.4.1.115); flavanone 7-O-beta-glucosyltransferase (EC 2.4.1.185) [Homo sapiens UGT3A2; Mus musculus Ugt3a2]; flavonol 7-O-beta-glucosyltransferase (EC 2.4.1.237) [Arabidopsis thaliana UGT71C1, UGT71C4, UGT73B2, UGT74F1, UGT76E12, UGT89B1]; phlorizin synthase (EC 2.4.1.357); flavonol 3-O-glucosyltransferase (EC 2.4.1.91) [Arabidopsis thaliana UGT71B1, UGT71C1, UGT71C4, UGT71D1, UGT73B3, UGT73B4, UGT73B5, UGT78D2, UGT76E12, UGT89B1]: UDPglucose + kaempferol = UDP + kaempferol 3-O-glucoside
   note: flavonol 3-O-glucosyltransferase; natural substrates
   ids: KEGG R06611; MetaCyc RXN1F-461; BRENDA BS323091
-  (EC 2.3.1): kaempferol 3-O-beta-D-glucoside + (E)-4-coumaroyl-CoA + H+ = kaempferol 3-O-(4-O-4-coumaroyl)-glucoside + coenzyme A
   note: natural substrates
   ids: MetaCyc RXN-13948
-  (EC 2.3.1): kaempferol 3-O-beta-D-glucoside + (E)-4-coumaroyl-CoA + H+ = kaempferol 3-O-(3-O-4-coumaroyl)-glucoside + coenzyme A
   note: natural substrates
   ids: MetaCyc RXN-13949
-  (EC 2.3.1): kaempferol 3-O-beta-D-glucoside + (E)-4-coumaroyl-CoA + H+ = kaempferol 3-O-(6-O-4-coumaroyl)-glucoside + coenzyme A
   note: natural substrates
   ids: MetaCyc RXN-13950
-  (EC 2.3.1): kaempferol 3-O-beta-D-glucoside + feruloyl-CoA + H+ = kaempferol 3-O-(6-O-feruloyl)-glucoside + coenzyme A
   note: natural substrates
   ids: MetaCyc RXN-13951
-  (EC 2.3.1): kaempferol 3-O-(6-O-4-coumaroyl)-glucoside + (E)-4-coumaroyl-CoA = kaempferol 3-O-(3,6-O-di-4-coumaroyl)-glucoside + coenzyme A
   note: natural substrates
   ids: MetaCyc RXN-13952
-  (EC 2.3.1): kaempferol 3-O-(6-O-feruloyl)-glucoside + (E)-4-coumaroyl-CoA = kaempferol 3-O-(3-O-4-coumaroyl, 6-O-feruloyl)-glucoside + coenzyme A
   note: natural substrates
   ids: MetaCyc RXN-13953
-  (EC 2.3.1): kaempferol 3-O-(6-O-4-coumaroyl)-glucoside + (E)-4-coumaroyl-CoA = kaempferol 3-O-(4-O-4-coumaroyl)-glucoside + coenzyme A
   note: natural substrates
   ids: MetaCyc RXN-13954
Gene names in square brackets are Swiss-Prot proteins with that EC number.

Pathway: flavonol acylglucoside biosynthesis I - kaempferol derivatives (MetaCyc pathway; reactions matched in BKMS-react)